Reddyhoff2015 - Acetaminophen metabolism and toxicity (BioModels BIOMD0000000609)

Organism: Homo sapiens
Publication: PMID 26348886
Annotated as: GO:1901554

Reddyhoff2015 - Acetaminophen metabolism and toxicity
This model examines acetaminophen metabolism and related hepatotoxicity. Multiple pathways associated with APAP metabolism has been included in the model. Using numerical, sensitivity and timescale analysis, key parameters involved in the toxicity has been identified. The model analysis highlights a critical acetaminophen dose in terms of the model parameters.
This model is described in the article:
Timescale analysis of a mathematical model of acetaminophen metabolism and toxicity.
Reddyhoff D, Ward J, Williams D, Regan S, Webb S
J Theor Biol. 2015 Dec 7;386:132-46.
Abstract:
Acetaminophen is a widespread and commonly used painkiller all over the world. However, it can cause liver damage when taken in large doses or at repeated chronic doses. Current models of acetaminophen metabolism are complex, and limited to numerical investigation though provide results that represent clinical investigation well. We derive a mathematical model based on mass action laws aimed at capturing the main dynamics of acetaminophen metabolism, in particular the contrast between normal and overdose cases, whilst remaining simple enough for detailed mathematical analysis that can identify key parameters and quantify their role in liver toxicity. We use singular perturbation analysis to separate the different timescales describing the sequence of events in acetaminophen metabolism, systematically identifying which parameters dominate during each of the successive stages. Using this approach we determined, in terms of the model parameters, the critical dose between safe and overdose cases, timescales for exhaustion and regeneration of important cofactors for acetaminophen metabolism and total toxin accumulation as a fraction of initial dose.

Compartments: compartment (size 1) BTO:0000759

Species
- Sulphate_PAPS: symbol Sulphate__PAPS; initial 1.325e-14; CHEBI:17980
- GSH: initial 6.87e-15; CHEBI:16856
- NAPQI: initial 0; UniProt P15559 NQO1
- Paracetamol_APAP: initial 1.32e-13
- Protein_adducts: initial 0; CHEBI:36080

Reactions
1. R1: Paracetamol_APAP => NAPQI
   modifier: Paracetamol_APAP
   rate = compartment * k450 * Paracetamol_APAP
2. R2: NAPQI => Paracetamol_APAP
   modifier: NAPQI
   rate = compartment * kN * NAPQI
3. R3: Paracetamol_APAP => (nothing)
   modifier: Paracetamol_APAP
   rate = compartment * kG * Paracetamol_APAP
4. R4: NAPQI => Protein_adducts
   modifier: NAPQI
   rate = compartment * kPSH * NAPQI
5. R5: NAPQI + GSH => (nothing)
   modifiers: NAPQI, GSH
   rate = compartment * kGSH * NAPQI * GSH
6. R6: GSH => (nothing)
   modifier: GSH
   rate = compartment * dG * GSH
7. R7: (nothing) => GSH
   rate = compartment * Constant_flux__irreversible(bG)
8. R8: Paracetamol_APAP + Sulphate_PAPS => (nothing)
   modifiers: Paracetamol_APAP, Sulphate_PAPS
   rate = compartment * kS * Paracetamol_APAP * Sulphate__PAPS
9. R9: Sulphate_PAPS => (nothing)
   modifier: Sulphate_PAPS
   rate = compartment * dS * Sulphate__PAPS
10. R10: (nothing) => Sulphate_PAPS
   rate = compartment * Constant_flux__irreversible(bS)

Functions
- Constant_flux__irreversible(v) = v

Parameters
P0 = 1.32e-13; dG = 2; bG = 1.374e-14; kGSH = 1.6e+18; kG = 2.99; kS = 2.26e+14; bS = 2.65e-14; dS = 2; k450 = 0.315; kN = 0.0315; kPSH = 110

Initial assignments
- Sulphate__PAPS = bS / dS
- GSH = bG / dG
- Paracetamol_APAP = P0